EC 5.2.1.8: peptidylprolyl isomerase (BRENDA) (part 4 of 14)

Substrates and products (continued):
- Glutaryl-Ala-Gly-(cis)-Pro-Phe 4-nitroanilide -> Glutaryl-Ala-Gly-(trans)-Pro-Phe 4-nitroanilide; Sus scrofa [Fischer 1989a]
- Glutaryl-Ala-Pro-(cis)-Phe 4-nitroanilide -> Glutaryl-Ala-Pro-(trans)-Phe 4-nitroanilide; Sus scrofa [Fischer 1984]
- hepatitis C virus NS5A protein -> ? (substrate is the domain 2 of the nonstructural 5A protein, NS5A, from the JFH1 hepatitis C virus strain, recombinantly expressed His-tagged substrate. Determination of direct molecular interaction between NS5A-D2 and both cyclophilins by NMR spectrometry, overview); Homo sapiens [Hanoulle 2009]
- N-succinyl-Ala-Ala-(cis)-Pro-Phe-4-nitroanilide -> N-succinyl-Ala-Ala-(trans)-Pro-Phe-4-nitroanilide; Corynebacterium glutamicum, Corynebacterium glutamicum ATCC 13032, Homo sapiens, Arabidopsis thaliana, Vibrio anguillarum, Vibrio anguillarum O1 [Kallscheuer 2015, Jiang 2018, Kaur 2015, Jo 2015]
- N-succinyl-Ala-Ala-(cis)-Pro-Phe-4-nitroanilide -> N-succinyl-Ala-Ala-(trans)-Pro-Phe-4-nitroanilide (6.9% activity compared to N-succinyl-Ala-Arg-(cis)-Pro-Phe-4-nitroanilide); Trypanosoma cruzi [Erben 2010]
- N-succinyl-Ala-Ala-(cis)-Pro-Phe-4-nitroanilide <=> N-succinyl-Ala-Ala-(trans)-Pro-Phe-4-nitroanilide; Homo sapiens [Chen 2015]
- N-succinyl-Ala-Ala-(cis)-Pro-Phe-p-nitroanilide -> N-succinyl-Ala-Ala-(trans)-Pro-Phe-p-nitroanilide; Mycobacterium tuberculosis, Mycobacterium tuberculosis H37Rv, Halobacterium salinarum, Halobacterium salinarum DSM 669 [Henriksson 2004, Iida 2000]
- N-succinyl-Ala-Ala-(trans)-Pro-Phe-4-nitroanilide -> N-succinyl-Ala-Ala-(cis)-Pro-Phe-4-nitroanilide; Spinacia oleracea, Pisum sativum, Caenorhabditis elegans, Zea mays, Homo sapiens, Lupinus luteus [Edvardsson 2003, Breiman 1992, Picken 2002, Hueros 1998, Xu 2008, Davis 2008, Nuc 2008]
- N-succinyl-Ala-Ala-(trans)-Pro-Phe-4-nitroanilide -> N-succinyl-Ala-Ala-(cis)-Pro-Phe-4-nitroanilide (product: ratio kcat to Km value is 15400 per M and s); Trypanosoma cruzi [Erben 2007]
- N-succinyl-Ala-Ala-(trans)-Pro-Phe-4-nitroanilide <=> N-succinyl-Ala-Ala-(cis)-Pro-Phe-4-nitroanilide; Methanothermococcus thermolithotrophicus, Methanothermococcus thermolithotrophicus DSM 2095, Caenorhabditis elegans [Furutani 1998, Dornan 1999]
- N-succinyl-Ala-Ala-Phe-(cis)-Pro-4-nitroanilide <=> N-succinyl-Ala-Ala-Phe-(trans)-Pro-4-nitroanilide; Staphylococcus aureus, Staphylococcus aureus USA300 [Wiemels 2017]
- N-succinyl-Ala-Ala-Pro-Phe-4-nitroanilide -> ?; Gossypium hirsutum, Gossypium hirsutum ZM3 [Wang 2014]
- N-succinyl-Ala-Arg-(cis)-Pro-Phe-4-nitroanilide -> N-succinyl-Ala-Arg-(trans)-Pro-Phe-4-nitroanilide (100% activity, Par45 shows a strong preference for a substrate with the basic Arg residue preceding Pro); Trypanosoma cruzi [Erben 2010]
- N-succinyl-Ala-Glu-(cis)-Pro-Phe-4-nitroanilide -> N-succinyl-Ala-Glu-(trans)-Pro-Phe-4-nitroanilide (7.6% activity compared to N-succinyl-Ala-Arg-(cis)-Pro-Phe-4-nitroanilide); Trypanosoma cruzi [Erben 2010]
- N-succinyl-Ala-Glu-(cis)-Pro-Phe-p-nitroanilide -> N-succinyl-Ala-Glu-(trans)-Pro-Phe-p-nitroanilide; Homo sapiens [Hidaka 2018]
- N-succinyl-Ala-Glu-(trans)-Pro-Phe-4-nitroanilide -> N-succinyl-Ala-Glu-(cis)-Pro-Phe-4-nitroanilide; Homo sapiens [Behrsin 2007]
- N-succinyl-Ala-Glu-(trans)-Pro-Phe-4-nitroanilide -> N-succinyl-Ala-Glu-(cis)-Pro-Phe-4-nitroanilide (product: ratio kcat to Km value is 397000 per M and s); Trypanosoma cruzi [Erben 2007]
- N-succinyl-Ala-His-(cis)-Pro-Phe-4-nitroanilide -> N-succinyl-Ala-His-(trans)-Pro-Phe-4-nitroanilide; Vibrio anguillarum, Vibrio anguillarum O1 [Kim 2014]
- N-succinyl-Ala-Leu-(cis)-Pro-Phe-4-nitroanilide -> N-succinyl-Ala-Leu-(trans)-Pro-Phe-4-nitroanilide; Corynebacterium glutamicum, Corynebacterium glutamicum ATCC 13032, Vibrio anguillarum, Vibrio anguillarum O1 [Kallscheuer 2015, Kim 2014]
- N-succinyl-Ala-Leu-(cis)-Pro-Phe-4-nitroanilide -> N-succinyl-Ala-Leu-(trans)-Pro-Phe-4-nitroanilide (26.7% activity compared to N-succinyl-Ala-Arg-(cis)-Pro-Phe-4-nitroanilide); Trypanosoma cruzi [Erben 2010]
- N-succinyl-Ala-Leu-(cis)-Pro-Phe-4-nitroanilide <=> N-succinyl-Ala-Leu-(trans)-Pro-Phe-4-nitroanilide; Thermus thermophilus, Thermus thermophilus DSM 579 [Quistgaard 2016]
- N-succinyl-Ala-Leu-(cis)-Pro-Phe-p-nitroanilide -> N-succinyl-Ala-Leu-(trans)-Pro-Phe-p-nitroanilide; Halobacterium salinarum, Halobacterium salinarum DSM 669 [Iida 2000]
- N-succinyl-Ala-Leu-(trans)-Pro-Phe-4-nitroanilide -> N-succinyl-Ala-Leu-(cis)-Pro-Phe-4-nitroanilide; Zea mays [Hueros 1998]
- N-succinyl-Ala-Leu-(trans)-Pro-Phe-4-nitroanilide <=> N-succinyl-Ala-Leu-(cis)-Pro-Phe-4-nitroanilide; Methanothermococcus thermolithotrophicus, Methanothermococcus thermolithotrophicus DSM 2095 [Furutani 1998]
- N-succinyl-Ala-Phe-(cis)-Pro-Phe-4-nitroanilide -> N-succinyl-Ala-Phe-(trans)-Pro-Phe-4-nitroanilide (4.3% activity compared to N-succinyl-Ala-Arg-(cis)-Pro-Phe-4-nitroanilide); Trypanosoma cruzi [Erben 2010]
- N-succinyl-Ala-Phe-(cis)-Pro-Phe-4-nitroanilide -> N-succinyl-Ala-Phe-(trans)-Pro-Phe-4-nitroanilide (preferred substrate); Vibrio anguillarum, Vibrio anguillarum O1 [Kim 2014]
- N-succinyl-Ala-Phe-(trans)-Pro-Phe-4-nitroanilide -> N-succinyl-Ala-Phe-(cis)-Pro-Phe-4-nitroanilide; Zea mays [Hueros 1998]
- peptidylproline (omega=180) -> peptidylproline (omega=0) (computational study on protein dynamics, network of protein vibrations, comparison with structures from different species); Homo sapiens [Agarwal 2004]
- peptidylproline (omega=180) -> peptidylproline (omega=0) (solvent-assisted mechanism, H43 and Q52 are active sites); Homo sapiens [Huang 2005]
- Phe-Phe-L-pSer-Pro-Arg-pNA -> ?; Homo sapiens [Mercedes-Camacho 2013]
- phosphorylated pro-apoptotic Bcl-2-associated X protein -> ? (i.e. Bax); Homo sapiens [Shen 2009]
- reduced carboxymethylated bovine alpha-lactalbumin -> reduced carboxymethylated bovine alpha-lactalbumin; Escherichia coli [Hu 2006]
- RNase A S-protein -> RNase A S-protein (partially folded; product: action of enzyme greatly reduces the population of aggregated oligomeric species); Escherichia coli [Hu 2006]
- RNAse T1 -> ?; Bordetella pertussis [Hodak 2008]
- RNAse T1 -> ? (RNase T1 refolding assay); Escherichia coli [Polley 2015, Polley 2016]
- RNAse T1 -> ? (rate-limiting isomerization of -(trans)-Pro to -(cis)-Pro. Disulfide-reduced and S-carboxymethylated form of a variant of Rnase T1 with Ser54Gly and Pro55Asn. The trigger factor accepts only unfolded protein substrates, no action on protein chains that have partially folded already); Mycoplasma genitalium [Scholz 1998]
- RNAse T1 -> ? (reduced and carboxymethylated RNAse T1, refolding by trans to cis isomerization of peptidyl-prolyl bonds at Pro39 and Pro55); Escherichia coli [Kramer 2004]
- RNAse T1 -> ? (reduced and carboxymethylated form of the S54G/P55N variant of RNAse T1. In the native state the Rnase T1 contains a single prolyl bond Tyr38-Pro39. Of all reduced and carboxymethylated RNAse T1 molecules, 85% fold in a monophasic and reversible reaction, which is limited in rate by the slow trans to cis isomerization at Pro39); Bacillus subtilis [Goethel 1998]
- Ser(PO3H2)-(cis)-Pro-Arg -> Ser(PO3H2)-(trans)-Pro-Arg; Homo sapiens [Zhang 2002]
- Ser(PO3H2)-(cis)-Pro-Arg-NH-4-nitroanilide -> Ser(PO3H2)-(trans)-Pro-Arg-NH-4-nitroanilide; Homo sapiens [Zhang 2002]
- serine/threonine protein kinase B -> ? (i.e. Akt, reduced activity with Akt mutants T92A/T450A and T92D/T450D. Akt-Pin1 interaction analysis using HA-tagged Akt and GST-tagged Pin1, overview); Homo sapiens [Liao 2009]
- SOC1 protein -> ?; Arabidopsis thaliana [Wang 2010]
- Suc-Ala-Ala-(trans)-Pro-Lys-p-nitroanilide -> Suc-Ala-Ala-(cis)-Pro-Lys-p-nitroanilide; Homo sapiens, Saccharomyces cerevisiae [Jordens 2005]
- Suc-Ala-Ala-(trans)-Pro-Phe-methylcoumarylamide -> Suc-Ala-Ala-(cis)-Pro-Phe-methylcoumarylamide; Homo sapiens, Saccharomyces cerevisiae [Jordens 2005]
- Suc-Ala-Ala-(trans)-Pro-Phe-p-nitroanilide -> Suc-Ala-Ala-(cis)-Pro-Phe-p-nitroanilide; Homo sapiens, Saccharomyces cerevisiae [Jordens 2005]
- Suc-Ala-Ala-cis-Pro-Phe-4-nitroanilide -> Suc-Ala-Ala-trans-Pro-Phe-4-nitroanilide (cis/trans-isomerization); Arabidopsis thaliana [Ingelsson 2009]
- suc-Ala-Glu-(cis)-Pro-Phe-4-nitroanilide -> suc-Ala-Glu-(trans)-Pro-Phe-4-nitroanilide; Homo sapiens [Braun 2008]
- Suc-Ala-Glu-(trans)-Pro-Phe-p-nitroanilide -> Suc-Ala-Glu-(cis)-Pro-Phe-p-nitroanilide; Homo sapiens, Saccharomyces cerevisiae [Jordens 2005]
- Suc-Ala-Glu-Pro-Phe-4-nitroanilide -> ?; Homo sapiens [Rudrabhatla 2010]
- Suc-Ala-Glu-Pro-Phe-7-amido-4-methylcoumarin -> ?; Homo sapiens, Rattus norvegicus [Rudrabhatla 2010]
- Suc-Ala-Leu-cis-Pro-Phe-4-nitroanilide -> Suc-Ala-Leu-trans-Pro-Phe-4-nitroanilide (cis/trans-isomerization); Arabidopsis thaliana [Ingelsson 2009]
- succinyl-Ala-(cis)-Pro-Phe-NH-4-nitroanilide -> succinyl-Ala-(trans)-Pro-Phe-NH-4-nitroanilide; Homo sapiens [Zhang 2002]
- succinyl-Ala-Ala-(cis)-Pro-Lys-4-methylcoumarin-7-amide -> succinyl-Ala-Ala-(trans)-Pro-Lys + 7-amino-4-methylcoumarin; Saccharomyces cerevisiae, Oryctolagus cuniculus [Jordens 2005]
- succinyl-Ala-Ala-(cis)-Pro-Phe 4-methylcoumarin 7-amide -> succinyl-Ala-Ala-(trans)-Pro-Phe + 7-amino-4-methylcoumarin; Gallus gallus, Escherichia coli, Saccharomyces cerevisiae, Oryctolagus cuniculus [Zeng 1998, Compton 1992, Jordens 2005]
- succinyl-Ala-Ala-(cis)-Pro-Phe 4-methylcoumarin 7-amide -> succinyl-Ala-Ala-(trans)-Pro-Phe + 7-amino-4-methylcoumarin (product: trans); Sus scrofa [Bächinger 1987]
- succinyl-Ala-Ala-(cis)-Pro-Phe-4-nitroanilide -> succinyl-Ala-Ala-(trans)-Pro-Phe-4-nitroanilide; Schistosoma mansoni, Ricinus communis, Haemaphysalis longicornis, Homo sapiens [Gourlay 2007, Gottschalk 2008, Boldbaatar 2008, Davis 2010]
- succinyl-Ala-Ala-(cis)-Pro-Phe-4-nitroanilide -> succinyl-Ala-Ala-(trans)-Pro-Phe-4-nitroanilide (38% of activity compared to succinyl-Ala-Leu-(cis)-Pro-Phe-4-nitroanilide); Rickettsia prowazekii [Emelyanov 2004]
- succinyl-Ala-Ala-(cis)-Pro-Phe-NH-4-nitroanilide -> succinyl-Ala-Ala-(trans)-Pro-Phe-NH-4-nitroanilide; Homo sapiens [Zhang 2002]
- succinyl-Ala-Ala-(cis)-Pro-Phe-p-nitroanilide -> succinyl-Ala-Ala-(trans)-Pro-Phe-p-nitroanilide; Streptococcus pneumoniae [Hermans 2006]
- succinyl-Ala-Ala-(cis)-Pro-Phe-p-nitroanilide -> succinyl-Ala-Ala-(trans)-Pro-Phe-p-nitroanilide (70fold decrease in activity compared with succinyl-Ala-Phe-(cis)-Pro-Phe-p-nitroanilide); Neisseria gonorrhoeae [Leuzzi 2005]
- succinyl-Ala-Ala-(trans)-Pro-Arg-p-nitroanilide <=> succinyl-Ala-Ala-(cis)-Pro-Arg-p-nitroanilide; Homo sapiens [Demange 2001]
- succinyl-Ala-Ala-(trans)-Pro-Phe-4-nitroanilide -> succinyl-Ala-Ala-(cis)-Pro-Phe-4-nitroanilide; Zea mays, Brassica napus, Solanum lycopersicum [Gassser 1990]
- succinyl-Ala-Ala-(trans)-Pro-Phe-4-nitroanilide <=> succinyl-Ala-Ala-(cis)-Pro-Phe-4-nitroanilide; Mycoplasma genitalium [Bang 2000]
- succinyl-Ala-Ala-Pro-Phe 4-nitroanilide -> succinyl-Ala-Ala-(trans)-Pro-Phe 4-nitroanilide; Gallus gallus, Methanothermococcus thermolithotrophicus, Saccharomyces cerevisiae, Homo sapiens, Legionella pneumophila, Escherichia coli, Bos taurus, Plasmodium falciparum [Zeng 1998, Furutani 1998, Haendler 1989, Schmidt 1996, Bergsma 1991, Compton 1992, Bose 1994, Liu 1990a, Liu 1990b, Berriman 1998]
- succinyl-Ala-Arg-(cis)-Pro-Phe-4-nitroanilide -> succinyl-Ala-Arg-(trans)-Pro-Phe-4-nitroanilide (50% of activity compared to succinyl-Ala-Leu-(cis)-Pro-Phe-4-nitroanilide); Rickettsia prowazekii [Emelyanov 2004]
- Succinyl-Ala-Gln-(cis)-Pro-Phe 4-nitroanilide -> Succinyl-Ala-Gln-(trans)-Pro-Phe 4-nitroanilide; Gallus gallus [Zeng 1998]
- succinyl-Ala-Gln-(cis)-Pro-Phe-4-nitroanilide -> succinyl-Ala-Gln-(trans)-Pro-Phe-4-nitroanilide (65% of activity compared to succinyl-Ala-Leu-(cis)-Pro-Phe-4-nitroanilide); Rickettsia prowazekii [Emelyanov 2004]
- succinyl-Ala-Gln-(cis)-Pro-Phe-p-nitroanilide -> succinyl-Ala-Gln-(trans)-Pro-Phe-p-nitroanilide (27% of the activity with succinyl-Ala-Ala-(cis)-Pro-Phe-p-nitroanilide); Streptococcus pneumoniae [Hermans 2006]
- Succinyl-Ala-Glu-(cis)-Pro-Phe 4-nitroanilide -> Succinyl-Ala-Glu-(trans)-Pro-Phe 4-nitroanilide; Gallus gallus, Homo sapiens, Escherichia coli [Zeng 1998, Bergsma 1991, Compton 1992]
- succinyl-Ala-Glu-(cis)-Pro-Phe-4-nitroanilide -> succinyl-Ala-Glu-(trans)-Pro-Phe-4-nitroanilide; Homo sapiens [Duncan 2011]
- succinyl-Ala-Glu-(cis)-Pro-Phe-4-nitroanilide -> succinyl-Ala-Glu-(trans)-Pro-Phe-4-nitroanilide (11% of activity compared to succinyl-Ala-Leu-(cis)-Pro-Phe-4-nitroanilide); Rickettsia prowazekii [Emelyanov 2004]
- succinyl-Ala-Glu-(cis)-Pro-Phe-p-nitroanilide -> succinyl-Ala-Glu-(trans)-Pro-Phe-p-nitroanilide (13% of the activity with succinyl-Ala-Ala-(cis)-Pro-Phe-p-nitroanilide); Streptococcus pneumoniae [Hermans 2006]
- succinyl-Ala-Glu-(trans)-Pro-Phe-4-nitroanilide -> succinyl-Ala-Glu-(cis)-Pro-Phe-4-nitroanilide; Homo sapiens, Saccharomyces cerevisiae [Hennig 1998]
- succinyl-Ala-Glu-(trans)-Pro-Phe-7-amido-4-methylcoumarin <=> succinyl-Ala-Glu-(cis)-Pro-Phe-7-amido-4-methylcoumarin; Mus musculus [Uchida 2003]
- Succinyl-Ala-Gly-(cis)-Pro-Phe 4-nitroanilide -> Succinyl-Ala-Gly-(trans)-Pro-Phe 4-nitroanilide; Gallus gallus, Homo sapiens, Escherichia coli [Zeng 1998, Bergsma 1991, Compton 1992]
- succinyl-Ala-Gly-(cis)-Pro-Phe-4-nitroanilide -> succinyl-Ala-Gly-(trans)-Pro-Phe-4-nitroanilide; Homo sapiens [Davis 2010]
- succinyl-Ala-Gly-(cis)-Pro-Phe-p-nitroanilide -> succinyl-Ala-Gly-(trans)-Pro-Phe-p-nitroanilide (37% of the activity with succinyl-Ala-Ala-(cis)-Pro-Phe-p-nitroanilide); Streptococcus pneumoniae [Hermans 2006]
- Succinyl-Ala-His-(cis)-Pro-Phe 4-nitroanilide -> Succinyl-Ala-His-(trans)-Pro-Phe 4-nitroanilide; Gallus gallus, Escherichia coli [Zeng 1998, Compton 1992]
- succinyl-Ala-His-(trans)-Pro-Phe-4-nitroanilide <=> succinyl-Ala-His-(cis)-Pro-Phe-4-nitroanilide; Mycoplasma genitalium [Bang 2000]
- Succinyl-Ala-Leu-(cis)-Pro-Phe 4-nitroanilide -> Succinyl-Ala-Leu-(trans)-Pro-Phe 4-nitroanilide; Gallus gallus, Methanothermococcus thermolithotrophicus, Homo sapiens, Escherichia coli [Zeng 1998, Furutani 1998, Bergsma 1991, Compton 1992]
- succinyl-Ala-Leu-(cis)-Pro-Phe-4-nitroanilide -> succinyl-Ala-Leu-(trans)-Pro-Phe-4-nitroanilide; Rickettsia prowazekii [Emelyanov 2004]
- succinyl-Ala-Leu-(cis)-Pro-Phe-p-nitroanilide -> succinyl-Ala-Leu-(trans)-Pro-Phe-p-nitroanilide; Plasmodium falciparum, Haemonchus contortus [Monaghan 2005, Valle 2005]
- succinyl-Ala-Leu-(cis)-Pro-Phe-p-nitroanilide -> succinyl-Ala-Leu-(trans)-Pro-Phe-p-nitroanilide (67% of the activity with succinyl-Ala-Ala-(cis)-Pro-Phe-p-nitroanilide); Streptococcus pneumoniae [Hermans 2006]
- succinyl-Ala-Leu-(trans)-Pro-Phe-4-nitroanilide <=> succinyl-Ala-Leu-(cis)-Pro-Phe-4-nitroanilide; Mycoplasma genitalium [Bang 2000]
- succinyl-Ala-Leu-Pro(omega180)-Phe-4-nitroanilide -> succinyl-Ala-Leu-Pro(omega0)-Phe-4-nitroanilide (the substrate binds to PvFKBD35 in a cis conformation involving residues D55, H67, V73, and I74); Plasmodium vivax [Alag 2013]
- Succinyl-Ala-Lys-(cis)-Pro-Phe 4-nitroanilide -> Succinyl-Ala-Lys-(trans)-Pro-Phe 4-nitroanilide; Gallus gallus, Homo sapiens, Legionella pneumophila, Escherichia coli [Zeng 1998, Schmidt 1996, Bergsma 1991, Compton 1992]
- succinyl-Ala-Lys-(cis)-Pro-Phe-4-nitroanilide -> succinyl-Ala-Lys-(trans)-Pro-Phe-4-nitroanilide (83% of activity compared to succinyl-Ala-Leu-(cis)-Pro-Phe-4-nitroanilide); Rickettsia prowazekii [Emelyanov 2004]
- succinyl-Ala-Lys-Pro-Phe-4-nitroanilide -> ?; Homo sapiens, Legionella pneumophila [Schmidt 1996]
- succinyl-Ala-Nle-(cis)-Pro-Phe-4-nitroanilide -> succinyl-Ala-Nle-(trans)-Pro-Phe-4-nitroanilide (194% of activity compared to succinyl-Ala-Leu-(cis)-Pro-Phe-4-nitroanilide); Rickettsia prowazekii [Emelyanov 2004]
- Succinyl-Ala-Phe-(cis)-Pro-Phe 4-nitroanilide -> Succinyl-Ala-Phe-(trans)-Pro-Phe 4-nitroanilide; Gallus gallus, Homo sapiens, Escherichia coli [Zeng 1998, Bergsma 1991, Compton 1992]
- Succinyl-Ala-Phe-(cis)-Pro-Phe 4-nitroanilide -> Succinyl-Ala-Phe-(trans)-Pro-Phe 4-nitroanilide (mimicyp lacks peptidyl-prolyl isomerase activity); Acanthamoeba polyphaga Mimivirus [Thai 2008]
- succinyl-Ala-Phe-(cis)-Pro-Phe-4-nitroanilide -> succinyl-Ala-Phe-(trans)-Pro-Phe-4-nitroanilide; Homo sapiens [Davis 2010]
- succinyl-Ala-Phe-(cis)-Pro-Phe-4-nitroanilide -> succinyl-Ala-Phe-(trans)-Pro-Phe-4-nitroanilide (33% of activity compared to succinyl-Ala-Leu-(cis)-Pro-Phe-4-nitroanilide); Rickettsia prowazekii [Emelyanov 2004]
- succinyl-Ala-Phe-(cis)-Pro-Phe-p-nitroanilide -> succinyl-Ala-Phe-(trans)-Pro-Phe-p-nitroanilide; Neisseria gonorrhoeae [Leuzzi 2005]
- succinyl-Ala-Phe-(cis)-Pro-Phe-p-nitroanilide -> succinyl-Ala-Phe-(trans)-Pro-Phe-p-nitroanilide (35% of the activity with succinyl-Ala-Ala-(cis)-Pro-Phe-p-nitroanilide); Streptococcus pneumoniae [Hermans 2006]
- succinyl-Ala-Phe-(trans)-Pro-Phe-4-nitroanilide -> succinyl-Ala-Phe-(cis)-Pro-Phe-4-nitroanilide; Bacillus subtilis, Escherichia coli [Goethel 1998, Hennig 1998, Kramer 2004]
- succinyl-Ala-Phe-(trans)-Pro-Phe-4-nitroanilide <=> succinyl-Ala-Phe-(cis)-Pro-Phe-4-nitroanilide; Mycoplasma genitalium [Bang 2000]
- succinyl-Ala-Phe-Pro-Phe-4-nitroanilide -> ?; Escherichia coli [Zhang 2007]
- succinyl-Ala-Ser-(cis)-Pro-Phe-4-nitroanilide -> succinyl-Ala-Ser-(trans)-Pro-Phe-4-nitroanilide (23% of activity compared to succinyl-Ala-Leu-(cis)-Pro-Phe-4-nitroanilide); Rickettsia prowazekii [Emelyanov 2004]
- Succinyl-Ala-Val-(cis)-Pro-Phe 4-nitroanilide -> Succinyl-Ala-Val-(trans)-Pro-Phe 4-nitroanilide; Homo sapiens [Bergsma 1991]
- succinyl-Ala-Val-(cis)-Pro-Phe-4-nitroanilide -> succinyl-Ala-Val-(trans)-Pro-Phe-4-nitroanilide (18% of activity compared to succinyl-Ala-Leu-(cis)-Pro-Phe-4-nitroanilide); Rickettsia prowazekii [Emelyanov 2004]
- succinyl-Ala-Val-(cis)-Pro-Phe-p-nitroanilide -> succinyl-Ala-Val-(trans)-Pro-Phe-p-nitroanilide (76% of the activity with succinyl-Ala-Ala-(cis)-Pro-Phe-p-nitroanilide); Streptococcus pneumoniae [Hermans 2006]
- Succinyl-Arg-Leu-(cis)-Pro-Phe 4-nitroanilide -> Succinyl-Arg-Leu-(trans)-Pro-Phe 4-nitroanilide; Homo sapiens [Bergsma 1991]
- Succinyl-Leu-Leu-(cis)-Pro-Phe 4-nitroanilide -> Succinyl-Leu-Leu-(trans)-Pro-Phe 4-nitroanilide; Homo sapiens [Bergsma 1991]
- Succinyl-Phe-Leu-(cis)-Pro-Phe 4-nitroanilide -> Succinyl-Phe-Leu-(trans)-Pro-Phe 4-nitroanilide; Homo sapiens [Bergsma 1991]
- Succinyl-Ser-Leu-(cis)-Pro-Phe 4-nitroanilide -> Succinyl-Ser-Leu-(trans)-Pro-Phe 4-nitroanilide; Homo sapiens [Bergsma 1991]
- Trp-Phe-Tyr-pSer-Pro-Arg-4-nitroanilide -> ?; Homo sapiens [Duncan 2011]
- Trp-Phe-Tyr-Ser(PO3H2)-(cis)-Pro-Arg-4-nitroanilide -> Trp-Phe-Tyr-Ser(PO3H2)-(trans)-Pro-Arg-4-nitroanilide; Homo sapiens [Bailey 2008]
- TRYWNAKMK-(cis)-PFIFGA <=> TRYWNAKMK-(trans)-PFIFGA; Thermus thermophilus, Thermus thermophilus DSM 579 [Quistgaard 2016]
- VYKS-(cis)-PVVSGDTS-(cis)-PRHL -> VYKS-(trans)-PVVSGDTS-(trans)-PRHL (interconversion occurs at both P5 and P13); Bordetella pertussis [Hodak 2008]

References:
[Bächinger 1987] Bächinger, H.P. The influence of peptidyl-prolyl cis-trans isomerase on the in vitro folding of type III collagen (1987), J. Biol. Chem., 262, 17144-17148.
[Fischer 1984] Fischer, G.; Bang, H.; Mech, C. Nachweis einer Enzymkatalyse fur die cis-trans-Isomerisierung der Peptidbindung in prolinhaltigen Peptiden (1984), Biomed. Biochim. Acta, 43, 1101-1111.
[Fischer 1989a] Fischer, G.; Berger, E.; Bang, H. Kinetic beta-deuterium isotope effects suggest a covalent mechanism for the protein folding enzyme peptidylprolyl cis/trans-isomerase (1989), FEBS Lett., 250, 267-270.
[Zeng 1998] Zeng, B.; MacDonald, J.R.; Bann, J.G.; Beck, K.; Gambee, J.E.; Boswell, B.A. Chicken FK506-binding protein, FKBP65, a member of the FKBP family of peptidylprolyl cis-trans isomerases, is only partially inhibited by FK506 (1998), Biochem. J., 330, 109-114.
[Furutani 1998] Furutani, M.; Iida, T.; Yamano, S.; Kamino, K.; Maruyama, T. Biochemical and genetic characterization of an FK506-sensitive peptidyl prolyl cis-trans isomerase from a thermophilic archaeon, Methanococcus thermolithotrophicus (1998), J. Bacteriol., 180, 388-394.
[Haendler 1989] Haendler, B.; Keller, R.; Hiestand, P.C.; Kocher, H.P.; Wegmann, G.; Rao Movva, N. Yeast cyclophilin: isolation and characterization of the protein cDNA and gene (1989), Gene, 83, 39-46.
[Schmidt 1996] Schmidt, B.; Tradler, T.; Rahfeld, J.U.; Ludwig, B.; Jain, B.; Mann, K.; Rucknagel, K.P.; Janowski, B.; Schierhorn, A.; Kullertz, G.; Hacker, J.M.; Fischer, G. A cyclophilin-like peptidyl-prolyl cis/trans isomerase from Legionella pneumophila - characterization, molecular cloning and overexpression (1996), Mol. Microbiol., 21, 1147-1160.
[Bergsma 1991] Bergsma, D.J.; Eder, C.; Gross, M.; Kersten, H.; Sylvester, D.; Appelbaum, E.; Cusimano, D.; Livi, G.P.; McLaughlin, M.M.; Kasyan, K.; Porter, T.G.; Silverman, C.; Dunnington, D.; Hand, A.; Prichett, W.P.; Bossard, M.J.; Brandt, M.; Levy, M.A. The cyclophilin multigene family of peptidyl-prolyl isomerases. Characterization of three separate human isoforms (1991), J. Biol. Chem., 266, 23204-23214.
[Compton 1992] Compton, L.A.; Davis, J.M.; MacDonald, J.R.; Bächinger, H.P. Structural and functional characterization of Escherichia coli peptidyl-prolyl cis-trans isomerases (1992), Eur. J. Biochem., 206, 927-934.
[Bose 1994] Bose, S.; Mucke, M.; Freedman, R.B. The characterization of a cyclophilin-type peptidyl prolyl cis-trans-isomerase from the endoplasmic-reticulum lumen (1994), Biochem. J., 300, 871-875.
[Liu 1990a] Liu, J.; Walsh, C.T. Peptidyl-prolyl cis-trans-isomerase from Escherichia coli: A periplasmic homolog of cyclophilin that is not inhibited by cyclosporin A (1990), Proc. Natl. Acad. Sci. USA, 87, 4028-4032.
[Liu 1990b] Liu, J.; Albers, M.W.; Chen, C.M.; Schreiber, S.L.; Walsh, C.T. Cloning, expression, and purification of human cyclophilin in Escherichia coli and assessment of the catalytic role of cysteines by site-directed mutagenesis (1990), Proc. Natl. Acad. Sci. USA, 87, 2304-2308.
[Berriman 1998] Berriman, M.; Fairlamb, A.H. Detailed characterization of a cyclophilic from the human malaria parasite Plasmodium falciparum (1998), Biochem. J., 334, 437-445.
[Goethel 1998] Goethel, S.F.; Scholz, C.; Schmid, F.X.; Marahiel, M.A. Cyclophilin and trigger factor from Bacillus subtilis catalyze in vitro protein folding and are necessary for viability under starvation conditions (1998), Biochemistry, 37, 13392-13399.
[Hennig 1998] Hennig, L.; Christner, C.; Kipping, M.; Schelbert, B.; Rucknagel, K.P.; Grabley, S.; Kullertz, G.; Fischer, G. Selective inactivation of parvulin-like peptidyl-prolyl cis/trans isomerases by juglone (1998), Biochemistry, 37, 5953-5960.
[Zhang 2002] Zhang, Y.; Fuessel, S.; Reimer, U.; Schutkowski, M.; Fischer, G. Substrate-based design of reversible Pin1 inhibitors (2002), Biochemistry, 41, 11868-11877.
[Uchida 2003] Uchida, T.; Takamiya, M.; Takahashi, M.; Miyashita, H.; Ikeda, H.; Terada, T.; Matsuo, Y.; Shirouzu, M.; Yokoyama, S.; Fujimori, F.; Hunter, T. Pin1 and Par14 peptidyl prolyl isomerase inhibitors block cell proliferation (2003), Chem. Biol., 10, 15-24.
[Bang 2000] Bang, H.; Pecht, A.; Raddatz, G.; Scior, T.; Solbach, W.; Brune, K.; Pahl, A. Prolyl isomerases in a minimal cell. Catalysis of protein folding by trigger factor from Mycoplasma genitalium (2000), Eur. J. Biochem., 267, 3270-3280.
[Demange 2001] Demange, L.; Moutiez, M.; Vaudry, K.; Dugave, C. Interaction of human cyclophilin hCyp-18 with short peptides suggests the existence of two functionally independent subsites (2001), FEBS Lett., 505, 191-195.
[Edvardsson 2003] Edvardsson, A.; Eshaghi, S.; Vener, A.V.; Andersson, B. The major peptidyl-prolyl isomerase activity in thylakoid lumen of plant chloroplasts belongs to a novel cyclophilin TLP20 (2003), FEBS Lett., 542, 137-141.
[Breiman 1992] Breiman, A.; Fawcett, T.W.; Ghirardi, M.L.; Mattoo, A.K. Plant organelles contain distinct peptidylprolyl cis,trans-isomerases (1992), J. Biol. Chem., 267, 21293-21296.
[Dornan 1999] Dornan, J.; Page, A.P.; Taylor, P.; Wu, S.Y.; Winter, A.D.; Husi, H.; Walkinshaw, M.D. Biochemical and structural characterization of a divergent loop cyclophilin from Caenorhabditis elegans (1999), J. Biol. Chem., 274, 34877-34883.
[Kramer 2004] Kramer, G.; Patzelt, H.; Rauch, T.; Kurz, T.A.; Vorderwulbecke, S.; Bukau, B.; Deuerling, E. Trigger factor's peptidyl-prolyl cis/trans isomerase activity is not essential for the folding of cytosolic proteins in Escherichia coli (2004), J. Biol. Chem., 279, 14165-14179.
[Scholz 1998] Scholz, C.; Mucke, M.; Rape, M.; Pecht, A.; Pahl, A.; Bang, H.; Schmid, F.X. Recognition of protein substrates by the prolyl isomerase trigger factor is independent of proline residues (1998), J. Mol. Biol., 277, 723-732.
[Picken 2002] Picken, N.C.; Eschenlauer, S.; Taylor, P.; Page, A.P.; Walkinshaw, M.D. Structural and biological characterisation of the gut-associated cyclophilin B isoforms from Caenorhabditis elegans (2002), J. Mol. Biol., 322, 15-25.
[Hueros 1998] Hueros, G.; Rahfeld, J.; Salamini, F.; Thompson, R. A maize FK506-sensitive immunophilin, mzFKBP-66, is a peptidylproline cis-trans-isomerase that interacts with calmodulin and a 36-kDa cytoplasmic protein (1998), Planta, 205, 121-131.
[Gassser 1990] Gassser, C.S.; Gunning, D.A.; Budelier, K.A.; Brown, S.M. Structure and expression of cytosolic cyclophilin/peptidyl-prolyl cis-trans isomerase of higher plants and production of active tomato cyclophilin in Escherichia coli (1990), Proc. Natl. Acad. Sci. USA, 87, 9519-9523.
[Huang 2005] Huang, L.L.; Zhao, X.M.; Huang, C.Q.; Yu, L.; Xia, Z.X. Structure of recombinant human cyclophilin J, a novel member of the cyclophilin family (2005), Acta Crystallogr. Sect. D, D61, 316-321.
[Agarwal 2004] Agarwal, P.K.; Geist, A.; Gorin, A. Protein dynamics and enzymatic catalysis: investigating the peptidyl-prolyl cis-trans isomerization activity of cyclophilin A (2004), Biochemistry, 43, 10605-10618.
[Henriksson 2004] Henriksson, L.M.; Johansson, P.; Unge, T.; Mowbray, S.L. X-ray structure of peptidyl-prolyl cis-trans isomerase A from Mycobacterium tuberculosis (2004), Eur. J. Biochem., 271, 4107-4113.
[Emelyanov 2004] Emelyanov, V.V.; Loukianov, E.V. A 29.5 kDa heat-modifiable major outer membrane protein of Rickettsia prowazekii, putative virulence factor, is a peptidyl-prolyl cis/trans isomerase (2004), IUBMB Life, 56, 215-219.
[Jordens 2005] Jordens, J.; Janssens, V.; Longin, S.; Stevens, I.; Martens, E.; Bultynck, G.; Engelborghs, Y.; Lescrinier, E.; Waelkens, E.; Goris, J.; Van Hoof, C. The PP2A phosphatase activator (PTPA) is a novel peptidyl-prolyl cis/trans isomerase (2005), J. Biol. Chem., 281, 6349-6357.
[Hermans 2006] Hermans, P.W.; Adrian, P.V.; Albert, C.; Estevao, S.; Hoogenboezem, T.; Luijendijk, I.H.; Kamphausen, T.; Hammerschmidt, S. The Streptococcal lipoprotein rotamase A (SlrA) is a functional peptidyl-prolyl isomerase involved in pneumococcal colonization (2006), J. Biol. Chem., 281, 968-976.
[Monaghan 2005] Monaghan, P.; Bell, A. A Plasmodium falciparum FK506-binding protein (FKBP) with peptidyl-prolyl cis-trans isomerase and chaperone activities (2005), Mol. Biochem. Parasitol., 139, 185-195.
[Leuzzi 2005] Leuzzi, R.; Serino, L.; Scarselli, M.; Savino, S.; Fontana, M.R.; Monaci, E.; Taddei, A.; Fischer, G.; Rappuoli, R.; Pizza, M. Ng-MIP, a surface-exposed lipoprotein of Neisseria gonorrhoeae, has a peptidyl-prolyl cis/trans isomerase (PPIase) activity and is involved in persistence in macrophages (2005), Mol. Microbiol., 58, 669-681.
[Valle 2005] Valle, C.; Troiani, A.R.; Lazzaretti, P.; Bouvier, J.; Cioli, D.; Klinkert, M.Q. Molecular and biochemical characterization of a protein cyclophilin from the nematode Haemonchus contortus(P) (2005), Parasitol. Res., 96, 199-205.
[Hu 2006] Hu, K.; Galius, V.; Pervushin, K. Structural plasticity of peptidyl-prolyl isomerase sFkpA is a key to its chaperone function as revealed by solution NMR (2006), Biochemistry, 45, 11983-11991.
[Zhang 2007] Zhang, J.W.; Leach, M.R.; Zamble, D.B. The peptidyl-prolyl isomerase activity of SlyD is not required for maturation of Escherichia coli hydrogenase (2007), J. Bacteriol., 189, 7942-7944.
[Gourlay 2007] Gourlay, L.J.; Angelucci, F.; Baiocco, P.; Boumis, G.; Brunori, M.; Bellelli, A.; Miele, A.E. The three-dimensional structure of two redox states of cyclophilin A from Schistosoma mansoni. Evidence for redox regulation of peptidyl-prolyl cis-trans isomerase activity (2007), J. Biol. Chem., 282, 24851-24857.
[Behrsin 2007] Behrsin, C.D.; Bailey, M.L.; Bateman, K.S.; Hamilton, K.S.; Wahl, L.M.; Brandl, C.J.; Shilton, B.H.; Litchfield, D.W. Functionally important residues in the peptidyl-prolyl isomerase Pin1 revealed by unigenic evolution (2007), J. Mol. Biol., 365, 1143-1162.
[Erben 2007] Erben, E.D.; Daum, S.; Tellez-Inon, M.T. The Trypanosoma cruzi PIN1 gene encodes a parvulin peptidyl-prolyl cis/trans isomerase able to replace the essential ESS1 in Saccharomyces cerevisiae (2007), Mol. Biochem. Parasitol., 153, 186-193.
[Bailey 2008] Bailey, M.L.; Shilton, B.H.; Brandl, C.J.; Litchfield, D.W. The dual histidine motif in the active site of Pin1 has a structural rather than catalytic role (2008), Biochemistry, 47, 11481-11489.
[Xu 2008] Xu, L.R.; Yan, X.; Luo, M.; Guan, Y.X.; Yao, S.J. Preparation, characterization and refolding in vitro of a recombinant human cyclophilin A mutant: effect of a single Pro/Ser substitution on cyclophilin A structure and properties (2008), Biotechnol. Prog., 24, 302-310.
[Davis 2008] Davis, T.L.; Walker, J.R.; Ouyang, H.; MacKenzie, F.; Butler-Cole, C.; Newman, E.M.; Eisenmesser, E.Z.; Dhe-Paganon, S. The crystal structure of human WD40 repeat-containing peptidylprolyl isomerase (PPWD1) (2008), FEBS J., 275, 2283-2295.
[Hodak 2008] Hodak, H.; Wohlkoenig, A.; Smet-Nocca, C.; Drobecq, H.; Wieruszeski, J.M.; Senechal, M.; Landrieu, I.; Locht, C.; Jamin, M.; Jacob-Dubuisson, F. The peptidyl-prolyl isomerase and chaperone Par27 of Bordetella pertussis as the prototype for a new group of parvulins (2008), J. Mol. Biol., 376, 414-426.
[Thai 2008] Thai, V.; Renesto, P.; Fowler, C.A.; Brown, D.J.; Davis, T.; Gu, W.; Pollock, D.D.; Kern, D.; Raoult, D.; Eisenmesser, E.Z. Structural, biochemical, and in vivo characterization of the first virally encoded cyclophilin from the Mimivirus (2008), J. Mol. Biol., 378, 71-86.
[Braun 2008] Braun, M.; Hessamian-Alinejad, A.; de Lacroix, B.F.; Alvarez, B.H.; Fischer, G. Novel spiroannulated 3-benzofuranones. Synthesis and inhibition of the human peptidyl prolyl cis/trans isomerase Pin1 (2008), Molecules, 13, 995-1003.
[Gottschalk 2008] Gottschalk, M.; Dolgener, E.; Xoconostle-Cazares, B.; Lucas, W.J.; Komor, E.; Schobert, C. Ricinus communis cyclophilin: functional characterisation of a sieve tube protein involved in protein folding (2008), Planta, 228, 687-700.
[Boldbaatar 2008] Boldbaatar, D.; Kilonzo, R.M.; Battur, B.; Umemiya, R.; Liao, M.; Tanaka, T.; Xuan, X.; Fujisaki, K. Identification of two forms of cyclophilin from the hard tick Haemaphysalis longicornis (2008), Process Biochem., 43, 615-625.
[Nuc 2008] Nuc, K.; Lesniewicz, K.; Nuc, P.; S?omski, R. Yellow lupine cyclophilin interacts with nucleic acids (2008), Protein Pept. Lett., 15, 719-723.
[Rudrabhatla 2010] Rudrabhatla, P.; Pant, H.C. Phosphorylation-specific peptidyl-prolyl isomerization of neuronal cytoskeletal proteins by Pin1: implications for therapeutics in neurodegeneration (2010), J. Alzheimers Dis., 19, 389-403.
[Hanoulle 2009] Hanoulle, X.; Badillo, A.; Wieruszeski, J.M.; Verdegem, D.; Landrieu, I.; Bartenschlager, R.; Penin, F.; Lippens, G. Hepatitis C virus NS5A protein is a substrate for the peptidyl-prolyl cis/trans isomerase activity of cyclophilins A and B (2009), J. Biol. Chem., 284, 13589-13601.
[Wang 2010] Wang, Y.; Liu, C.; Yang, D.; Yu, H.; Liou, Y.C. Pin1At encoding a peptidyl-prolyl cis/trans isomerase regulates flowering time in Arabidopsis (2010), Mol. Cell, 37, 112-122.
[Shen 2009] Shen, Z.J.; Esnault, S.; Schinzel, A.; Borner, C.; Malter, J.S. The peptidyl-prolyl isomerase Pin1 facilitates cytokine-induced survival of eosinophils by suppressing Bax activation (2009), Nat. Immunol., 10, 257-265.
[Liao 2009] Liao, Y.; Wei, Y.; Zhou, X.; Yang, J.Y.; Dai, C.; Chen, Y.J.; Agarwal, N.K.; Sarbassov, D.; Shi, D.; Yu, D.; Hung, M.C. Peptidyl-prolyl cis/trans isomerase Pin1 is critical for the regulation of PKB/Akt stability and activation phosphorylation (2009), Oncogene, 28, 2436-2445.
[Ingelsson 2009] Ingelsson, B.; Shapiguzov, A.; Kieselbach, T.; Vener, A.V. Peptidyl-prolyl isomerase activity in chloroplast thylakoid lumen is a dispensable function of immunophilins in Arabidopsis thaliana (2009), Plant Cell Physiol., 50, 1801-1814.
[Erben 2010] Erben, E.D.; Valguarnera, E.; Nardelli, S.; Chung, J.; Daum, S.; Potenza, M.; Schenkman, S.; Tellez-Inon, M.T. Identification of an atypical peptidyl-prolyl cis/trans isomerase from trypanosomatids (2010), Biochim. Biophys. Acta, 1803, 1028-1037.
[Duncan 2011] Duncan, K.E.; Dempsey, B.R.; Killip, L.E.; Adams, J.; Bailey, M.L.; Lajoie, G.A.; Litchfield, D.W.; Brandl, C.J.; Shaw, G.S.; Shilton, B.H. Discovery and characterization of a nonphosphorylated cyclic peptide inhibitor of the peptidylprolyl isomerase, Pin1 (2011), J. Med. Chem., 54, 3854-3865.
[Davis 2010] Davis, T.L.; Walker, J.R.; Campagna-Slater, V.; Finerty, P.J.; Paramanathan, R.; Bernstein, G.; MacKenzie, F.; Tempel, W.; Ouyang, H.; Lee, W.H.; Eisenmesser, E.Z.; Dhe-Paganon, S. Structural and biochemical characterization of the human cyclophilin family of peptidyl-prolyl isomerases (2010), PLoS Biol., 8, e1000439.
[Mercedes-Camacho 2013] Mercedes-Camacho, A.Y.; Mullins, A.B.; Mason, M.D.; Xu, G.G.; Mahoney, B.J.; Wang, X.; Peng, J.W.; Etzkorn, F.A. Kinetic isotope effects support the twisted amide mechanism of Pin1 peptidyl-prolyl isomerase (2013), Biochemistry, 52, 7707-7713.
[Alag 2013] Alag, R.; Balakrishna, A.M.; Rajan, S.; Qureshi, I.A.; Shin, J.; Lescar, J.; Grueber, G.; Yoon, H.S. Structural insights into substrate binding by PvFKBP35, a peptidylprolyl cis-trans isomerase from the human malarial parasite Plasmodium vivax (2013), Eukaryot. Cell, 12, 627-634.
[Iida 2000] Iida, T.; Iwabuchi, T.; Ideno, A.; Suzuki, S.; Maruyama, T. FK506-binding protein-type peptidyl-prolyl cis-trans isomerase from a halophilic archaeum, Halobacterium cutirubrum (2000), Gene, 256, 319-326.
[Wang 2014] Wang, P.; Li, X.Z.; Cui, H.R.; Feng, Y.G.; Wang, X.Y. Identification and functional analysis of a novel parvulin-type peptidyl-prolyl isomerase from Gossypium hirsutum (2014), Plant Physiol. Biochem., 76, 58-66.
[Kallscheuer 2015] Kallscheuer, N.; Bott, M.; van Ooyen, J.; Polen, T. Single-domain peptidyl-prolyl cis/trans psomerase FkpA from Corynebacterium glutamicum improves the biomass yield at increased growth temperatures (2015), Appl. Environ. Microbiol., 81, 7839-7850 .
[Hidaka 2018] Hidaka, M.; Kosaka, K.; Tsushima, S.; Uchida, C.; Takahashi, K.; Takahashi, N.; Tsubuki, M.; Hara, Y.; Uchida, T. Food polyphenols targeting peptidyl prolyl cis/trans isomerase Pin1 (2018), Biochem. Biophys. Res. Commun., 499, 681-687 .
[Polley 2015] Polley, S.; Chakravarty, D.; Chakrabarti, G.; Chattopadhyaya, R.; Sau, S. Proline substitutions in a Mip-like peptidyl-prolyl cis-trans isomerase severely affect its structure, stability, shape and activity (2015), Biochim. Open, 1, 28-39 .
[Quistgaard 2016] Quistgaard, E.; Weininger, U.; Ural-Blimke, Y.; Modig, K.; Nordlund, P.; Akke, M.; Loew, C. Molecular insights into substrate recognition and catalytic mechanism of the chaperone and FKBP peptidyl-prolyl isomerase SlyD (2016), BMC Biol., 14, 82 .
[Jiang 2018] Jiang, Q.; Li, X.R.; Wang, C.K.; Cheng, J.; Tan, C.; Cui, T.T.; Lu, N.N.; James, T.D.; Han, F.; Li, X. A fluorescent peptidyl substrate for visualizing peptidyl-prolyl cis/trans isomerase activity in live cells (2018), Chem. Commun. (Camb.), 54, 1857-1860 .
[Polley 2016] Polley, S.; Chakravarty, D.; Chakrabarti, G.; Sau, S. Determining the roles of a conserved tyrosine residue in a Mip-like peptidyl-prolyl cis-trans isomerase (2016), Int. J. Biol. Macromol., 87, 273-280 .
[Wiemels 2017] Wiemels, R.; Cech, S.; Meyer, N.; Burke, C.; Weiss, A.; Parks, A.; Shaw, L.; Carroll, R. An intracellular peptidyl-prolyl cis/ trans isomerase is required for folding and activity of the Staphylococcus aureus secreted virulence factor nuclease (2017), J. Bacteriol., 199, e00453 .
[Chen 2015] Chen, J.; Chen, S.; Wang, J.; Zhang, M.; Gong, Z.; Wei, Y.; Li, L.; Zhang, Y.; Zhao, X.; Jiang, S.; Yu, L. Cyclophilin J is a novel peptidyl-prolyl isomerase and target for repressing the growth of hepatocellular carcinoma (2015), PLoS ONE, 10, e0127668 .
[Kaur 2015] Kaur, G.; Singh, S.; Singh, H.; Chawla, M.; Dutta, T.; Kaur, H.; Bender, K.; Snedden, W.A.; Kapoor, S.; Pareek, A.; Singh, P. Characterization of peptidyl-prolyl cis-trans isomerase- and calmodulin-binding activity of a cytosolic Arabidopsis thaliana cyclophilin AtCyp19-3 (2015), PLoS ONE, 10, e0136692 .
[Kim 2014] Kim, S.H.; Lee, J.M.; Kang, D.S.; Kim, D.G.; Ahn, S.H.; Kong, I.S. Expression, purification and characterization of soluble recombinant peptidyl-prolyl cis/trans isomerase from Vibrio anguillarum (2014), Protein Expr. Purif., 101, 54-60 .
[Jo 2015] Jo, G.A.; Lee, J.M.; No, G.; Kang, D.S.; Kim, S.H.; Ahn, S.H.; Kong, I.S. Isolation and characterization of a 17-kDa FKBP-type peptidyl-prolyl cis/trans isomerase from Vibrio anguillarum (2015), Protein Expr. Purif., 110, 130-137 .